# C2c-C5a:N1b+*-*+O5a:N1b+N2a-N1b+N1a; N2a-N1a:*-*:C2c-C5a
KEGG reaction class RC00629 (atom-type changes at the reaction centre, the different atoms and the matched atoms)

## Substrate-product pairs
L-Citrulline / N-(L-Arginino)succinate

## Reactions
ATP + L-Citrulline + L-Aspartate <=> AMP + Diphosphate + N-(L-Arginino)succinate (R01954)

## Pathways
Arginine biosynthesis (rn00220)
Metabolic pathways (rn01100)
Biosynthesis of secondary metabolites (rn01110)
Biosynthesis of amino acids (rn01230)

## Orthologs
argininosuccinate synthase [EC:6.3.4.5] (K01940)
